mlaF, ABC transporter maintaining OM lipid asymmetry, ATP-binding protein (Escherichia coli K-12)

Lipid-related gene in the LIPID MAPS Proteome Database (LMP007686). Gene ID 947729. UniProt P63386.

Synonyms: ECK3184; JW3162; vpsA; yrbF
Summary: YrbF is the ATP-binding component of a predicted ABC superfamily toluene efflux transporter. [More information is available at EcoCyc: EG12801].
Disruption Phenotype: Mutation confers sensitivity to SDS-EDTA and leads to accumulation of phospholipid in the outer leaflet of the outer membrane. {ECO:0000269 PubMed:19383799}.
Function: Part of the ABC transporter complex MlaFEDB that actively prevents phospholipid accumulation at the cell surface. Probably maintains lipid asymmetry in the outer membrane by retrograde trafficking of phospholipids from the outer membrane to the inner membrane. Probably responsible for energy coupling to the transport system. {ECO:0000269 PubMed:19383799}.
Similarity: Belongs to the ABC transporter superfamily. MlaF family. {ECO:0000305}.
Similarity: Contains 1 ABC transporter domain. {ECO:0000255 PROSITE-ProRule:PRU00434}.
Subcellular Location: Cell inner membrane {ECO:0000305 PubMed:19383799}; Peripheral membrane protein {ECO:0000305 PubMed:19383799}; Cytoplasmic side {ECO:0000305 PubMed:19383799}.
Subunit: The complex is composed of two ATP-binding proteins (MlaF), two transmembrane proteins (MlaE), two cytoplasmic solute- binding proteins (MlaB) and a periplamic solute-binding protein (MlaD). {ECO:0000305 PubMed:19383799}.
KEGG pathways: ABC transporters; Phospholipid transport system
GO function: ATPase activity (IEA); ATP binding (IEA); phospholipid transporter activity (IMP)
GO process: phospholipid transport (IMP)
GO component: ATP-binding cassette (ABC) transporter complex (IMP)
Domains: AAA+ ATPase domain; ABC transporter, conserved site; ABC_transporter-like; P-loop containing nucleoside triphosphate hydrolase